Automatic matches of the figure's words to Mus musculus gene names (unchecked): fa, Mag, wal, Abo, cy

Caption: The G2/M DNA damage cell cycle checkpoint regulation pathway in diffuse- and intestinal-type GC. (a) Gene expression and pathway activity predictions in diffuse-type GC are shown. (b) Gene expression and pathway activity predictions in intestinal-type GC are shown. The genes whose expression was altered in diffuse- and intestinal-type GC are shown in pink (upregulated) or green (downregulated). Predicted activation and inhibition are shown in orange and blue, respectively.
Paper: Cell Cycle Regulation and DNA Damage Response Networks in Diffuse- and Intestinal-Type Gastric Cancer. Shihori Tanabe, et al. Cancers (Basel). 2021 Nov;13(22):5786. PMC8616335, F6
Pathway figure: Cell Cycle Regulation and DNA Damage Response Networks in Diffuse- and Intestinal-Type Gastric Cancer
